enabled by TAP42 Scer
Organism: Saccharomyces cerevisiae S288C
Type: Gene Ontology causal activity model

Activities:
1. activity of TAP42 [PMID 10329624]
   is causally upstream of or within regulation of TORC1 signaling [PMID 10329624]
Other statements:
- TAP42
- molecular_function
- regulation of TORC1 signaling

Gene products: TAP42